Tetrahydrofolate biosynthesis in Drosophila melanogaster (Fruit fly)

Class: Cofactor biosynthesis

Sub-pathway: 5,6,7,8-tetrahydrofolate from 7,8-dihydrofolate
Step 1 of 1: Dihydrofolate reductase, gene Dhfr, UniProt P17719, EC 1.5.1.3
  (6S)-5,6,7,8-tetrahydrofolate + NADP(+) = 7,8-dihydrofolate + NADPH + H(+) [RHEA:15009]
  Function: By interacting with vestigial (vg), may control genes involved in DNA replication.
  Function: Key enzyme in folate metabolism. Catalyzes an essential reaction for de novo glycine and purine synthesis, and for DNA precursor synthesis (By similarity).
